MNXR172661: tRNA (guanine(37)-N(1))-methyltransferase

Reaction: S-adenosyl-L-homocysteine + tRNA containing N1-methylguanine = (S)-S-adenosyl-L-methionine + tRNA guanine
Not balanced or not checked.
Compounds:
- S-adenosyl-L-homocysteine (MNXM1102167; chebi:57856), C14H20N6O5S, charge 0, SMILES NC1=NC=NC2=C1N=CN2[C@@H]1O[C@H](CSCC[C@H]([NH3+])C(=O)[O-])[C@@H](O)[C@H]1O
- tRNA containing N1-methylguanine (MNXM6426; keggC:C04157), C21H32N5O20P3*2, charge 0, SMILES [*][C@@H]1O[C@H](COP(=O)(O)O[C@H]2[C@@H](O)[C@H](N3C=NC4=C3N=C(N)N(C)C4=O)O[C@@H]2COP(=O)(O)O[C@H]2[C@@H](O)[C@H]([*])O[C@@H]2COP(=O)(O)O)[C@@H](O)[C@H]1O
- (S)-S-adenosyl-L-methionine (MNXM1363766; chebi:142094), C15H23N6O5S, charge 1, SMILES C[S@@+](CC[C@H]([NH3+])C(=O)[O-])C[C@H]1O[C@@H](N2C=NC3=C2N=CN=C3N)[C@H](O)[C@@H]1O
- tRNA guanine (MNXM735036; sabiorkM:5923), C20H29N5O17P2*2, charge 0, SMILES [*]C1OC(CO)C(OP(=O)(O)OCC2OC([*])C(O)C2OP(=O)(O)OCC2OC(N3C=NC4=C3N=C(N)NC4=O)C(O)C2O)C1O
EC numbers: 2.1.1.228 (tRNA (guanine(37)-N(1))-methyltransferase)

The same reaction in each source database:
- SABIO-RK 14848: S-Adenosyl-L-methionine + tRNA guanine = S-Adenosyl-L-homocysteine + tRNA containing N1-methylguanine
